Protein: ACVR1B (activin A receptor type 1B)
Species: Homo sapiens
Database: PhosphoSitePlus regulatory sites
Protein type: EC 2.7.11.30; KINASE; Kinase, protein; Membrane protein, integral; Protein kinase, Ser/Thr (receptor); Protein kinase, TKL
UniProt: P36896

Modified sites with a known effect (1):
- T206 phosphorylation: VQRTVARtIVLQEII | process: cell growth, inhibited; transcription, induced | PMID 28650473
